MNXR201442: reaction in the MetaNetX namespace

Reaction: tetracosanoyl-CoA (MNXM1104012) + 3-oxosphinganine (MNXM559) = N-tetracosanoyl-3-oxosphinganine (MNXM1376742) + H(+) (MNXM1) + CoA (MNXM727276)
Mass and charge balanced.

The same reaction in each source database:
- Rhea 70399: 3-oxosphinganine + tetracosanoyl-CoA = N-tetracosanoyl-3-oxosphinganine + CoA + H(+)
